# GM1alpha
KEGG glycan G00131
Also called: III6NeuAc-Gg4Cer; (Gal)2 (GalNAc)1 (Glc)1 (Neu5Ac)1 (Cer)1

Properties
  Mass: 980.9 (Cer)
  Composition: (Gal)2 (GalNAc)1 (Glc)1 (Neu5Ac)1 (Cer)1

Pathways
  Glycosphingolipid biosynthesis - ganglio series (map00604)
  Metabolic pathways (map01100)

Classification
  Lipids > SP  Sphingolipids > SP06 Acidic glycosphingolipids > SP0601 Gangliosides

Cross-references
  CCSD
  GlyTouCan: G54721WC
  LIPIDMAPS: LMSP0601BM00
  JCGGDB: JCGG-STR015645
